Curated chemical-gene interactions, Comparative Toxicogenomics Database
Organism: organism not stated

The compound results in decreased activity of protein:
- SRF (PMID 24706986)

Interactions in context:
- the compound binds to and results in decreased activity of MICAL2 protein (PMID 24440334)

Compound: CCG 1423 (MeSH C523455)
